A drug

## Properties
  Formula: C18H26ClN3O3
  Exact mass: 367.1663
  Mol weight: 367.87

## Efficacy
  Prokinetic, Serotonin receptor agonist

## Targets
  HTR4

## Pathways of the targets
  Neuroactive ligand-receptor interaction (hsa04080)
  Serotonergic synapse (hsa04726)

## Interactions
  Drug interaction

## Class
  Gastrointestinal agent
  DG01770  Laxative

The drug described above: Prucalopride (USAN/INN)
KEGG drug D09205

## Classification
  Anatomical Therapeutic Chemical (ATC) classification > A ALIMENTARY TRACT AND METABOLISM > A06 DRUGS FOR CONSTIPATION > A06A DRUGS FOR CONSTIPATION > A06AX Other drugs for constipation > A06AX05 Prucalopride
  Drug groups > Gastrointestinal agent > DG01770  Laxative > DG00080  Prucalopride
  Target-based classification of drugs > G Protein-coupled receptors > Rhodopsin family > Serotonin > HTR4

## Comment
  Treatment of constipation
  ATC code: A06AX05
  Chemical structure group: DG00080
  Product (DG00080): D10152<US>

## Cross-references
  CAS: 179474-81-8
  PubChem: 96025885
  LigandBox: D09205
